Lidoflazine
Homo sapiens, Comparative Toxicogenomics Database, MeSH D008013

Lidoflazine results in decreased activity of protein:
- KCNH2 (PMID 16278312)

Interactions in context:
- Lidoflazine inhibits the reaction [KCNH2 protein results in increased transport of Thallium] (PMID 21158687)
- Lidoflazine inhibits the reaction [SLC29A1 protein results in increased uptake of Uridine] (PMID 9396714)
